1-Methyl-4-phenylpyridinium
Rodentia, Comparative Toxicogenomics Database, MeSH D015655

1-Methyl-4-phenylpyridinium results in increased activity of protein:
- CASP3 (PMID 18191877)

1-Methyl-4-phenylpyridinium results in increased expression of mRNA:
- DNMT1 (PMID 18191877)

1-Methyl-4-phenylpyridinium results in increased expression of protein:
- DNMT1 (PMID 18191877)

Interactions in context:
- [1-Methyl-4-phenylpyridinium results in increased expression of DNMT1 protein] which results in increased transport of Iron (PMID 18191877)
